aldehydo-D-galacturonate(out) + H(+)(out) = aldehydo-D-galacturonate(in) + H(+)(in)
Rhea reaction RHEA:29295

Participants:
- aldehydo-D-galacturonate (outside): CHEBI:12952; formula C6H9O7, charge -1; SMILES O=C[C@H](O)[C@@H](O)[C@@H](O)[C@H](O)C(=O)[O-]
- H(+) [hydron] (outside): CHEBI:15378; formula H, charge 1; SMILES [H+]
- aldehydo-D-galacturonate (inside): CHEBI:12952; formula C6H9O7, charge -1; SMILES O=C[C@H](O)[C@@H](O)[C@@H](O)[C@H](O)C(=O)[O-]
- H(+) [hydron] (inside): CHEBI:15378; formula H, charge 1; SMILES [H+]
Reaction SMILES (left to right): [H]C(=O)[C@H](O)[C@@H](O)[C@@H](O)[C@H](O)C(=O)[O-].[H+]>>[H]C(=O)[C@H](O)[C@@H](O)[C@@H](O)[C@H](O)C(=O)[O-].[H+]
Status: approved, transport across a membrane, chemically balanced.
Cross-references: EcoCyc TRANS-RXN-123; MetaCyc TRANS-RXN-123

Enzymes curated in Swiss-Prot (4 proteins, 4 organisms):
- Bacillus subtilis (strain 168): exuT, Hexuronate transporter (O34456; curator inference; PMID:9882655)
- Dickeya chrysanthemi (Pectobacterium chrysanthemi) (Erwinia chrysanthemi): exuT, Galacturonate transporter (P94774; curator inference; PMID:8320243)
- Escherichia coli (strain K12): exuT, Hexuronate transporter (P0AA78; curator inference; PMID:783117)
- Escherichia coli O157:H7: exuT, Hexuronate transporter (P0AA79; by similarity)

Literature: PMID:8320243, PMID:6343797
